myo9ab (ZFIN:ZDB-GENE-080424-6)
GO-CAM causal activity model. Organism: Danio rerio.

Annotated activities:
- myo9ab acts causally upstream of or within locomotory behavior [PMID 27259756]
- myo9ab acts causally upstream of or within swimming behavior [PMID 29462312]
- myo9ab acts causally upstream of or within axon extension [PMID 29462312]
- myo9ab acts causally upstream of or within axon development [PMID 27259756]
- myo9ab acts causally upstream of or within neuromuscular junction development, skeletal muscle fiber [PMID 31394789]